Automatic matches of the figure's words to Homo sapiens gene names (unchecked): BRCA1, EXO1, XRCC4, RAD51, BRCA2

Caption: Balancing DNA double-strand break (DSB) repair.Homologous recombination repair (HR) and classical non-homologous end joining (cNHEJ) are orchestrated in a balanced DSB repair response. cNHEJ initiates with recognition of the DNA ends by the Ku70/Ku80 heterodimer, which then recruits the catalytic subunit of the DNA dependent protein kinase (DNA-PKcs). If necessary, ends can be trimmed by nucleases (e.g. Artemis) to create compatible ends. The ligation complex consisting of DNA ligase IV and XRCC4 ligates the ends. In contrast, HR is initiated by the nuclease MRE11, which generates together with CtIP and EXO1 single stranded DNA (ssDNA). The ssDNA is coated by RPA, which is subsequently replaced by RAD51 in a BRCA2-dependent fashion. RAD51 nucleoprotein filaments mediate strand invasion on the homologous sister chromatid. MRN (MRE11, RAD50, NBS1).
Paper: DNA double-strand break repair pathway choice - from basic biology to clinical exploitation. Ron D. Jachimowicz, et al. Cell Cycle. 2019;18(13):1423-1434. PMC6592229, F1
Pathway figure: Balancing DNA double-strand break (DSB) repair.Homologous recombination repair (HR) and classical non-homologous end joining (cNHEJ) are orchestrated in a balanced DSB repair response
